Regulon: LexA regulon
Organism: Leptospira interrogans serovar Copenhageni str. Fiocruz L1-130
Source: CollecTF
Regulator gene: P61611

Repressed targets (7):
- recA (LIC11745), recombinase RecA: site TTTGCTATACAAA at NC_005823.1:2130296-2130308, Consensus search, EMSA, qRT-PCR [RNA], PMID 24098496
Operon LIC12305 to LIC12303
  - lexA (LIC12305), transcriptional repressor LexA: site TTTATTCTTAAAA at NC_005823.1:2780258-2780270, Consensus search, EMSA, qRT-PCR [RNA], PMID 24098496
  - LIC_RS11775 (LIC12304), LA_1448 family UV-C exposure upregulated protein
  - LIC_RS11770 (LIC12303), S41 family peptidase
Operon LIC12653 to LIC12654
  - LIC_RS13585 (LIC12653), hypothetical protein: site TTTAAATGTCAAG at NC_005823.1:3218532-3218544, Consensus search, EMSA, qRT-PCR [RNA], PMID 24098496
  - lexA2 (LIC12654), SOS-response transcriptional repressor LexA2: site TTGTAATTATACTTGTACAA at NC_005823.1:3218510-3218529, EMSA, Motif-discovery, qRT-PCR [RNA], PMID 24098496
- dinB (LIC13052), DNA polymerase IV: site TTCGAAATTGAAA at NC_005823.1:3724382-3724394, Consensus search, EMSA, qRT-PCR [RNA], PMID 24098496
